Causal activity model. Organism: Homo sapiens.

1. cytokine activity, enabled by GDF10 [curator inference: PMID 22155034]
   occurs in: extracellular region [GO_REF:0000033]
   part of: negative regulation of ossification [PMID 22155034]
   directly positively regulates (+) step 2 (ACVR2A activin receptor activity, type I) [curator inference: PMID 22155034]

2. activin receptor activity, type I, enabled by ACVR2A [direct assay: PMID 25368322]
   occurs in: plasma membrane [GO_REF:0000033]
   part of: negative regulation of ossification [GO_REF:0000024]
   directly positively regulates (+) step 3 (ACVR1B activin receptor activity, type I) [direct assay: PMID 25368322]

3. activin receptor activity, type I, enabled by ACVR1B [direct assay: PMID 9892009]
   input: SMAD2 [PMID 9892009]; SMAD3 [PMID 9892009]
   occurs in: plasma membrane [PMID 9032295]
   part of: negative regulation of ossification [PMID 22155034]
   directly positively regulates (+) step 5 (SMAD2 DNA-binding transcription activator activity, RNA polymerase II-specific) [direct assay: PMID 9892009]; step 4 (SMAD3 DNA-binding transcription activator activity, RNA polymerase II-specific) [direct assay: PMID 9892009]

4. DNA-binding transcription activator activity, RNA polymerase II-specific, enabled by SMAD3 [direct assay: PMID 24378993]
   occurs in: nucleus [PMID 21145499]
   part of: negative regulation of ossification [PMID 22155034]

5. DNA-binding transcription activator activity, RNA polymerase II-specific, enabled by SMAD2 [direct assay: PMID 31582430]
   occurs in: nucleus [PMID 16751101]
   part of: negative regulation of ossification [PMID 22155034]

Gene products: ACVR1B, ACVR2A, GDF10, SMAD2, SMAD3

Model: BMP3b/GDF10 signaling leading to bone formation inhibition (Human)